A human gene variant entry

[Variations]
CD74-NRG1
ATP1B1-NRG1
SLC3A2-NRG1
SDC4-NRG1

The variant described above: NRG1 fusion
KEGG variant 3084v1, Homo sapiens
Type: 
Gene: NRG1  neuregulin 1

[References]
Schram AM et al. Zenocutuzumab, a HER2xHER3 Bispecific Antibody, Is Effective Therapy for Tumors Driven by NRG1 Gene Rearrangements. Cancer Discov 12:1233-1247 (2022) doi:10.1158/2159-8290.CD-21-1119
Zhang C et al. Oncogenic Neuregulin 1 gene (NRG1) fusions in cancer: A potential new therapeutic opportunities. Biochim Biophys Acta Rev Cancer 1877:188707 (2022) doi:10.1016/j.bbcan.2022.188707
Fernandez-Cuesta L et al. CD74-NRG1 fusions in lung adenocarcinoma. Cancer Discov 4:415-22 (2014) doi:10.1158/2159-8290.CD-13-0633
Shin DH et al. Oncogenic function and clinical implications of SLC3A2-NRG1 fusion in invasive mucinous adenocarcinoma of the lung. Oncotarget 7:69450-69465 (2016) doi:10.18632/oncotarget.11913
Aguirre AJ. Oncogenic NRG1 Fusions: A New Hope for Targeted Therapy in Pancreatic Cancer. Clin Cancer Res 25:4589-4591 (2019) doi:10.1158/1078-0432.CCR-19-1280
